ZNF408: pathway-derived functional interactions
Reactome functional interaction network. Organism: Homo sapiens.

ZNF408 is acted on by [expression control] ELF1, ELK4, GABPA.